MNXR160125: O-antigen group O:9 polymerase for a very long O antigen chain length (>100 repeat units)

Reaction: Periplasmic O antigen group O:9 polysaccharide with a very long chain length (100 repeat units) + 99 undecaprenyl diphosphate = 100 Undecaprenyl-diphosphate-galactose-(alpha 1->3)-rhamnose-(alpha 1->4)-mannose-(alpha1->3)-tyvelose
Not balanced or not checked.
Compounds:
- Periplasmic O antigen group O:9 polysaccharide with a very long chain length (100 repeat units) (MNXM1092419; biggM:OA9_VL)
- undecaprenyl diphosphate (MNXM1364680; chebi:53042), C55H92O7P2, charge 0, SMILES CC(C)=CCCC(C)=CCCC(C)=CCCC(C)=CCCC(C)=CCCC(C)=CCCC(C)=CCCC(C)=CCCC(C)=CCCC(C)=CCCC(C)=CCOP(=O)(O)OP(=O)(O)O
- Undecaprenyl-diphosphate-galactose-(alpha 1->3)-rhamnose-(alpha 1->4)-mannose-(alpha1->3)-tyvelose (MNXM1094353; biggM:udcdpgal_a1_3_rmn_a1_4_man_a1_3_tyv)

The same reaction in each source database:
- BiGG OA9PVL (O-antigen group O:9 polymerase for a very long O antigen chain length (>100 repeat units)): 99 Undecaprenyl diphosphate + Periplasmic O antigen group O:9 polysaccharide with a very long chain length (100 repeat units) = 100 Undecaprenyl-diphosphate-galactose-(alpha 1->3)-rhamnose-(alpha 1->4)-mannose-(alpha1->3)-tyvelose
